MNXR94912: 3-Methoxy-4-hydroxyphenylacetaldehyde:NAD+ oxidoreductase

Reaction: NADH + 2 H(+) + homovanillate = (4-hydroxy-3-methoxyphenyl)acetaldehyde + NAD(+) + H2O
Mass and charge balanced.
Compounds:
- NADH (MNXM10; chebi:57945), C21H27N7O14P2, charge -2, SMILES NC(=O)C1=CN([C@@H]2O[C@H](COP(=O)([O-])OP(=O)([O-])OC[C@H]3O[C@@H](N4C=NC5=C4N=CN=C5N)[C@H](O)[C@@H]3O)[C@@H](O)[C@H]2O)C=CC1
- H(+) (MNXM1; mnx:PROTON), H, charge 1, SMILES [H+]
- homovanillate (MNXM3287; chebi:133744), C9H9O4, charge -1, SMILES COC1=CC(CC(=O)[O-])=CC=C1O
- (4-hydroxy-3-methoxyphenyl)acetaldehyde (MNXM4183; chebi:28111), C9H10O3, charge 0, SMILES COC1=CC(CC=O)=CC=C1O
- NAD(+) (MNXM8; chebi:57540), C21H26N7O14P2, charge -1, SMILES NC(=O)C1=CC=C[N+]([C@@H]2O[C@H](COP(=O)([O-])OP(=O)([O-])OC[C@H]3O[C@@H](N4C=NC5=C4N=CN=C5N)[C@H](O)[C@@H]3O)[C@@H](O)[C@H]2O)=C1
- H2O (WATER; mnx:WATER), H2O, charge 0, SMILES [H]O[H]
EC numbers: 1.2.1.5 (aldehyde dehydrogenase [NAD(P)(+)])

The same reaction in each source database:
- BiGG 3M4HDXPAC (3-Methoxy-4-hydroxyphenylacetaldehyde:NAD+ oxidoreductase): 2 H+ + Nicotinamide adenine dinucleotide - reduced + Homovanillate = H2O H2O + Nicotinamide adenine dinucleotide + 3-Methoxy-4-hydroxyphenylacetaldehyde
- BiGG r0754 (3-Methoxy-4-hydroxyphenylacetaldehyde:NAD+ oxidoreductase Tyrosine metabolism): 2 H+ + Nicotinamide adenine dinucleotide - reduced + Homovanillate = H2O H2O + Nicotinamide adenine dinucleotide + 3-Methoxy-4-hydroxyphenylacetaldehyde
- KEGG R04888 (3-methoxy-4-hydroxyphenylacetaldehyde:NAD+ oxidoreductase): 3-Methoxy-4-hydroxyphenylacetaldehyde + NAD+ + H2O <=> Homovanillate + NADH + H+
- ModelSEED rxn03340 (3-Methoxy-4-hydroxyphenylacetaldehyde:NAD+ oxidoreductase; R04888): H2O + NAD + 3-Methoxy-4-hydroxyphenylacetaldehyde = NADH + 2 H+ + Homovanillate
- VMH 3M4HDXPAC: Water + Nicotinamide adenine dinucleotide + (4-hydroxy-3-methoxyphenyl)acetaldehyde => 2 h + Nicotinamide adenine dinucleotide - reduced + Homovanillate
- VMH r0754: Water + Nicotinamide adenine dinucleotide + (4-hydroxy-3-methoxyphenyl)acetaldehyde => 2 h + Nicotinamide adenine dinucleotide - reduced + Homovanillate
